Anaplerotic reactions in Saccharomyces cerevisiae S288C
Subsystem of OptFlux repository model iIN800, a genome-scale metabolic model of Saccharomyces cerevisiae S288C. It holds 9 reactions and 9 genes.

- isocitrate_C6H8O7 => succinate_C4H6O4 + glyoxylate_C2H2O3 in the cytosol. Mitochondrial 2-methylisocitrate lyase (EC 4.1.3.30), encoded by ICL2 [YPR006C].
- acetyl-CoA_C23H38N7O17P3S + glyoxylate_C2H2O3 => coenzyme A_C21H36N7O16P3S + malate_C4H6O5 in the cytosol. Malate synthase 1, glyoxysomal (EC 2.3.3.9), encoded by MLS1 [YNL117W].
- acetyl-CoA_C23H38N7O17P3S + glyoxylate_C2H2O3 => coenzyme A_C21H36N7O16P3S + malate_C4H6O5 in the cytosol. Malate synthase 2, glyoxysomal (EC 2.3.3.9), encoded by DAL7 [YIR031C].
- isocitrate_C6H8O7 => succinate_C4H6O4 + glyoxylate_C2H2O3 in the cytosol. Isocitrate lyase (EC 4.1.3.1), encoded by ICL1 [YER065C].
- beta-D-fructofuranose 1,6-bisphosphate_C6H14O12P2 => beta-D-fructofuranose 6-phosphate_C6H13O9P + phosphate_H3O4P in the cytosol. Fructose-1,6-bisphosphatase (EC 3.1.3.11), encoded by FBP1 [YLR377C].
- malate_C4H6O5 + NADP(+)_C21H28N7O17P3 => CO2_CO2 + NADPH_C21H30N7O17P3 + pyruvate_C3H4O3 in the mitochondria. NAD-dependent malic enzyme, mitochondrial (EC 1.1.1.38), encoded by MAE1 [YKL029C].
- ATP_C10H16N5O13P3 + pyruvate_C3H4O3 + CO2_CO2 => ADP_C10H15N5O10P2 + phosphate_H3O4P + oxaloacetate_C4H4O5 in the cytosol. Pyruvate carboxylase 1 (EC 6.4.1.1), encoded by PYC1 [YGL062W].
- oxaloacetate_C4H4O5 + ATP_C10H16N5O13P3 => phosphoenolpyruvate_C3H5O6P + ADP_C10H15N5O10P2 + CO2_CO2 in the cytosol. Phosphoenolpyruvate carboxykinase [ATP] (EC 4.1.1.49), encoded by PCK1 [YKR097W].
- ATP_C10H16N5O13P3 + pyruvate_C3H4O3 + CO2_CO2 => ADP_C10H15N5O10P2 + phosphate_H3O4P + oxaloacetate_C4H4O5 in the cytosol. Pyruvate carboxylase 2 (EC 6.4.1.1), encoded by PYC2 [YBR218C].